Reaction: L-lysine (MNXM1364268) + coumarin 120 (MNXM16857) = Lys-4-methylcoumaryl-7-amide (MNXM168241) + H2O (WATER)
Not balanced or not checked.

The same reaction in each source database:
- SABIO-RK: H2O + Lys-4-methylcoumaryl-7-amide = L-Lysine + NH2Mec

Names: cytosol alanyl aminopeptidase
EC numbers: 3.4.11; 3.4.11.14 (cytosol alanyl aminopeptidase)
Source identifiers: SABIO-RK 12398
MetaNetX MNXR131289
